# Fe(III)hydroxamate
KEGG compound C06227
Also called: Fe(III)hydroxamic acid

Properties:
Formula: C3H3FeN3O6R3

Pathways:
ABC transporters (map02010)

Cross-references:
PubChem: 8470
